picoxystrobin
Rattus norvegicus, Comparative Toxicogenomics Database, MeSH C556557

Picoxystrobin results in decreased activity of protein:
- Tspo (PMID 23611293)

Effects on cell and tissue processes:
- picoxystrobin inhibits the reaction [Triiodothyronine results in increased positive regulation of thyroid hormone mediated signaling pathway], in Pituitary Gland, Cell Line (PMID 30818834)
